Protoheme biosynthesis in Bacillus anthracis (strain A0248)

Class: Porphyrin-containing compound metabolism

Member: Coproheme decarboxylase, gene chdC (BAA_5664), UniProt C3P2E9, EC 1.3.98.5
  Fe-coproporphyrin III + 2 H2O2 + 2 H(+) => heme b + 2 CO2 + 4 H2O [RHEA:56516]
  Fe-coproporphyrin III + H2O2 + H(+) => harderoheme III + CO2 + 2 H2O [RHEA:57940]
  harderoheme III + H2O2 + H(+) => heme b + CO2 + 2 H2O [RHEA:57944]
  Cofactors: Fe-coproporphyrin III
  Evidence for the pathway: by sequence model
